# Protein lin-7 homolog B (gene LIN7B, UniProt Q9HAP6, HMDBP07776, locus 19q13.3); also called Lin-7B, MALS-2, Mammalian lin-seven protein 2, Veli-2, Vertebrate lin-7 homolog 2, hLin7B, hVeli2

Organism: Homo sapiens
Location: Cell membrane; Peripheral membrane protein; Peripheral membrane protein; Peripheral membrane protein; Basolateral cell membrane; Cell junction; Cell junction; Cell junction; Cell junction; synapse; synapse; tight junction; postsynaptic cell membrane; postsynaptic density; synaptosome
General function: Involved in protein binding
Specific function: Plays a role in establishing and maintaining the asymmetric distribution of channels and receptors at the plasma membrane of polarized cells. Forms membrane-associated multiprotein complexes that may regulate delivery and recycling of proteins to the correct membrane domains. The tripartite complex composed of LIN7 (LIN7A, LIN7B or LIN7C), CASK and APBA1 may have the potential to couple synaptic vesicle exocytosis to cell adhesion in brain. Ensures the proper localization of GRIN2B (subunit 2B of the NMDA receptor) to neuronal postsynaptic density and may function in localizing synaptic vesicles at synapses where it is recruited by beta-catenin and cadherin. Required to localize Kir2 channels, GABA transporter (SLC6A12) and EGFR/ERBB1, ERBB2, ERBB3 and ERBB4 to the basolateral membrane of epithelial cells. May increase the amplitude of ACCN3 acid-evoked currents by stabilizing the channel at the cell surface
Domains: PDZ (PF00595), L27 (PF02828)

## Associated metabolites
Calcium

## Gene Ontology
Function: binding; protein binding

## References
PMID 15489334, PMID 12975309, PMID 12967566, PMID 17237226, PMID 11742811, PMID 15317815, PMID 16979770